Glycan: (GlcNAc)2 (Man)5 (Asn)1
KEGG glycan G10806

[Properties]
- Mass: 1217.1 (Asn)
- Composition: (GlcNAc)2 (Man)5 (Asn)1

[Cross-references]
- CCSD
- :
- 7524
- 21473
- 29975
- 41483
- GlyTouCan:
- G46836GH
- JCGGDB:
- JCGG-STR002646
